histidinol-phosphate aminotransferase (Histidinol-phosphate aminotransferase 1, chloroplastic, HISN6A, UniProt B9DHD3)

Organism: Arabidopsis thaliana
EC: 2.6.1.9

Reactions catalysed:
Imidazole acetol-phosphate + L-Glutamic acid => Oxoglutaric acid + L-histidinol phosphate
L-Phenylalanine + Oxoglutaric acid <=> 2-Oxo-3-phenylpropanoic acid (Mixture oxo and keto) + L-Glutamic acid